Organism: Gallus gallus
Source: PhosphoSitePlus kinase-substrate dataset
Notation: residue and position, then seven residues on each side, with modifiable residues in lower case

Substrates (3):
- LGALS3 (galectin 3): S6 __MSDGFsLsDALPA (in vitro, human kinase); S8 MSDGFsLsDALPAHN (in vitro, human kinase)
- NEFM (neurofilament, medium polypeptide): S471 sEMEDALsAIAEEMA (in vitro, human kinase); S502 AVEEEAVsEKAAEQA (in vitro, human kinase); S464 TKVEDEKsEMEDALs (in vitro, human kinase); S528 EEEEAAKsDAAEEGG (in vitro, human kinase)
- PTK2 (protein tyrosine kinase 2): S151 DVRLsRGsIEREDGG (in vitro, human kinase)

Kinase: CSNK1A1 (casein kinase 1 alpha 1)
